Soluble factors secreted by human Wharton’s jelly mesenchymal stromal/stem cells exhibit therapeutic radioprotection: A mechanistic study with integrating network biology
Soluble factors secreted by human Wharton’s jelly mesenchymal stromal/stem cells exhibit therapeutic radioprotection: A mechanistic study with integrating network biology. Dharmendra Kumar Maurya, et al. World J Stem Cells. 2022 May 26;14(5):347-361. PMC9157603, F6

Two of the highly modulated pathways by differentially expressed genes of Wharton’s jelly-derived mesenchymal stromal/stem cells. A: Cytokines and inflammatory response pathway; B: Photodynamic induced nuclear factor kappa B survival pathway. WJ-MSC: Wharton’s jelly-derived mesenchymal stromal/stem cells; NF-κB: Nuclear factor kappa B; NK cell: Natural killer cell; ROS: Reactive oxygen species.

Text mining of the figure suggests these Homo sapiens genes: REN, PROB1, TH
